ssx2ipa (ZFIN:ZDB-GENE-040426-1756)
GO-CAM causal activity model. Organism: Danio rerio.

Annotated activities:
- ssx2ipa has no recorded molecular function [no data found: GO_REF:0000015]
- ssx2ipa acts causally upstream of or within determination of left/right symmetry [mutant phenotype: PMID 24397932]
Other statements:
- ssx2ipa (located in centrosome) [direct assay: PMID 24397932]
- ssx2ipa (located in ciliary basal body) [direct assay: PMID 24397932]